ATP1A3 (Homo sapiens): relations recorded in Comparative Toxicogenomics Database
Pathway Commons computed the links between genes from records about chemicals. Many just mean that two genes share a chemical or a treatment in the cited papers.

ATP1A3 has its state changed by LSS [PMID 12479229, 21106941, 24631656].
ATP1A3 is affected by Licochalcone B [PMID 33647349]; Zinc deficiency [PMID 18356318]; all-trans-retinoic acid [PMID 15498508, 33167477]; atrazine [PMID 22378314, 22982499]; beauvericin [PMID 32407736]; benzo[a]pyrene [PMID 27901495]; bortezomib [PMID 20977926]; butanal [PMID 26079696]; caffeine [PMID 35940281]; carmustine [PMID 15980968]; doxorubicin [PMID 29803840, 30031762]; enniatin [PMID 32407736]; ethylparaben [PMID 37690743]; ivermectin [PMID 32959892]; lead(0) [PMID 28903495]; ouabain [PMID 19995221]; pentanal [PMID 26079696]; potassium chloride [PMID 24631656]; sodium arsenite [PMID 28589171]; sulforaphane [PMID 26833863]; sunitinib [PMID 31533062]; tamibarotene [PMID 15498508]; urethane [PMID 28818685].